DNA-Binding: sequence-specific;TF Gene;Transactivation
Organism: Homo sapiens
Source: Lambert2018, tfcat annot

Members (28):
- ATF2, ATF4, CEBPA, ELK1, EOMES, ESR2, FLI1, FOXO6, FOXP2, GATA1, GLI2, HIF1A, HOXB2, LMX1B, MSX2, MTF1, MYF6, NR3C2, PAX2, PAX6, PPARG, PROP1, RUNX1, RUNX3, SOX17, STAT1, TAL1, TBXT